biotin biosynthesis I

Organism: Escherichia coli K-12 MG1655
Source: EcoCyc 27.1

Identifier: BIOTIN-BIOSYNTHESIS-PWY
Synonyms: vitamin H biosynthesis
Pathway class: Biotin Biosynthesis
Sub-pathways: biotin biosynthesis from 8-amino-7-oxononanoate I; 8-amino-7-oxononanoate biosynthesis I
Linked pathways: malonyl-CoA -> fatty acid biosynthesis initiation (type II)
Evidence: experimental
References: PMID 20693992

Summary:
Biotin is an essential cofactor for carboxyl group transfer enzymes such as acetyl-CoA carboxylase complex, and is required by all forms of life. 

Despite the importance and prevalance of biotin, its detailed biosynthetic pathway remained enigmatic for over 70 years. The first complete pathway for biotin synthesis was suggested for its synthesis in E. coli [PMID 20693992].

Biotin consists of two fused heterocyclic rings and a pentanoate side chain, derived from a pimelate-like structure. The early steps of the pathway, which are described here, describe the synthesis of the precursor of the pimelate moiety. The late steps of the pathway, which are responsible for forming the two rings in the structure of biotin, are described in biotin biosynthesis from 8-amino-7-oxononanoate I.

The origins of the biotin carbon atoms in E. coli are known from 13C NMR analysis of products labeled in vivo [PMID 8125118]. The C3, C5 and C7 carbons are derived from carbon C1 of acetate, while the C2, C4 and C6 carbons are derived from carbon C2 of acetate. The C1 carbon originates from CO2. This labeling pattern indicated that the pimeloyl moiety of biotin is formed by head-to-tail incorporation of three intact acetate units, similar to the synthesis of fatty acids. As the biotin C1 and C7 atoms show different labeling patterns, free pimelic acid (a symmetrical molecule) could not be an intermediate, and thus it has been assumed that pimeloyl-CoA is the precursor.

The elucidation of the pathway proved difficult, mostly since only two genes, bioC and bioH, were implicated in the synthesis of the pimeloyl moiety [PMID 4563978, 8830257, 4877129]. Based on these finding, there have been several suggestions that enzymes of the fatty acid biosynthesis pathway are involved, although none of these suggestions could explain the full process [PMID 13930373]. An inclusive model was finally suggested in 2010 [PMID 20693992] and later refined. Based on this model, BioC converts the free carboxyl group of a malonyl-[acp] to its methyl ester by transfer of a methyl group from S-adenosyl-L-methionine [PMID 22965231]. The newly acquired methyl group mimics the methyl ends of normal fatty acyl chains, and enables the esterified a malonyl-[acp] methyl ester to enter the fatty acid synthetic pathway.

Two reiterations of the fatty acid elongation cycle (see fatty acid elongation -- saturated) produce pimeloyl-[acp] methyl ester, which is cleaved by BioH to give pimeloyl-[acp]. The [acp] protein is then removed in a complex reaction catalyzed by BioF, forming 8-amino-7-oxononanoate, the first intermediate in biotin ring assembly.

The next step in the pathway involves the unusual use of the common methyl-group donor S-adenosyl-L-methionine as an amino-group donor, a reaction catalyzed by adenosylmethionine-8-amino-7-oxononanoate aminotransferase [PMID 1092681, 1092682, 12379100]. The product of this reaction, 7,8-diaminopelargonate, is the target of a unique carboxylase, dethiobiotin synthetase. This enzyme catalyzes the first ring closure by a carboxylation reaction that does not require biotin as a prosthetic group, forming dethiobiotin [PMID 4921568].

The ultimate step in the pathway is catalyzed by biotin synthase. This enzyme inserts a sulfur atom between C6 and C9 of dethiobiotin in a S-adenosyl-L-methionine-dependent reaction. It has not been possible to reconstitute a catalytic reaction of this enzyme in vitro, and there is some uncertainty regarding the reaction mechanism, cofactor requirements, and the source of the sulfur atom [PMID 15850974]. However, recent experiments have suggested that a [2Fe-2S] iron-sulfur cluster of the enzyme is the source of the sulfur atom. Consistent with its proposed role as the sulfur donor, degradation of the [2Fe-2S] cluster [PMID 14967042] as well as exchange of sulfur atoms between the [2Fe-2S] and [4Fe-4S] clusters [PMID 16533066] is observed during turnover of the enzyme.

According to this model, the introduction of the methyl ester early in the pathway disguises the biotin synthetic intermediates so that they become substrates for the fatty acid synthetic pathway. When the synthesis of the pimeloyl moiety is complete and disguise is no longer needed, the methyl group is removed to free the carboxyl group that will eventually be used to attach biotin to its target metabolic enzymes.

An in vitro system that uses dialyzed cell extracts was used in combination with several mutant strains and purified proteins to verify the proposed pathway [PMID 20693992].

Reviews: [PMID 26442940, 33428728]

Steps:
[8-amino-7-oxononanoate biosynthesis I]
1. S-adenosyl-L-methionine + a malonyl-[acp] => a malonyl-[acp] methyl ester + S-adenosyl-L-homocysteine (EC 2.1.1.197; RXN-11475)
   enzyme: malonyl-CoA methyltransferase, encoded by bioC (b0777); evidence: experimental, PMID 20693992
2. a malonyl-[acp] methyl ester + a malonyl-[acp] + H+ => a 3-oxo-glutaryl-[acp] methyl ester + CO2 + a holo-[acyl-carrier protein] (EC 2.3.1.179, 2.3.1.41; RXN-11474)
   no enzyme is linked to this step in the database
3. a 3-oxo-glutaryl-[acp] methyl ester + NADPH + H+ => a 3R-hydroxyglutaryl-[acp] methyl ester + NADP+ (EC 1.1.1.100; RXN-11476)
   enzyme: 3-oxo-glutaryl-[acp] methyl ester reductase, encoded by fabG (b1093); evidence: experimental, PMID 20693992
4. a 3R-hydroxyglutaryl-[acp] methyl ester => an enoylglutaryl-[acp] methyl ester + H2O (EC 4.2.1.59; RXN-11477)
   enzyme: 3-hydroxyglutaryl-[acp] methyl ester dehydratase, encoded by fabZ (b0180); evidence: experimental, PMID 20693992
5. an enoylglutaryl-[acp] methyl ester + NADH + H+ => a glutaryl-[acp] methyl ester + NAD+ (EC 1.3.1.9; RXN-11478)
   enzyme: enoylglutaryl-[acp] methyl ester reductase, encoded by fabI (b1288); evidence: experimental, PMID 20693992
6. a glutaryl-[acp] methyl ester + a malonyl-[acp] + H+ => a 3-oxo-pimelyl-[acp] methyl ester + CO2 + a holo-[acyl-carrier protein] (EC 2.3.1.179, 2.3.1.41; RXN-11479)
   enzyme: 3-oxopimeloyl-[acp] methyl ester synthase, encoded by fabF (b1095); inhibited by cerulenin, thiolactomycin; evidence: experimental, PMID 20693992
   enzyme: 3-oxo-pimeloyl-[acp] methyl ester synthase, encoded by fabB (b2323); inhibited by cerulenin, thiolactomycin; evidence: experimental, PMID 20693992
7. a 3-oxo-pimelyl-[acp] methyl ester + NADPH + H+ => a 3R-hydroxypimelyl-[acp] methyl ester + NADP+ (EC 1.1.1.100; RXN-11480)
   enzyme: 3-oxo-pimeloyl-[acp] methyl ester reductase, encoded by fabG (b1093); evidence: experimental, PMID 20693992
8. a 3R-hydroxypimelyl-[acp] methyl ester => an enoylpimelyl-[acp] methyl ester + H2O (EC 4.2.1.59; RXN-11481)
   enzyme: 3-hydroxypimeloyl-[acp] methyl ester dehydratase, encoded by fabZ (b0180); evidence: experimental, PMID 20693992
9. an enoylpimelyl-[acp] methyl ester + NADH + H+ => a pimelyl-[acp] methyl ester + NAD+ (EC 1.3.1.9; RXN-11482)
   enzyme: enoylpimeloyl-[acp] methyl ester reductase, encoded by fabI (b1288); evidence: experimental, PMID 20693992
10. a pimelyl-[acp] methyl ester + H2O => a pimelyl-[acp] + methanol + H+ (EC 3.1.1.85; RXN-11483)
   enzyme: pimeloyl-[acp] methyl ester esterase, encoded by bioH (b3412); evidence: experimental, PMID 20693992. Note: Purified BioH hydrolyzed methyl, ethyl, propyl and butyl esters of pimeloyl-[acp]. It could also hydrolyze the methyl esters of adipyl-, suberyl- and azelayl-[acp], and, less efficiently, glutaryl-[acp] [PMID 20693992].
11. a pimelyl-[acp] + L-alanine + H+ => 8-amino-7-oxononanoate + CO2 + a holo-[acyl-carrier protein] (EC 2.3.1.47; RXN-11484)
   enzyme: 8-amino-7-oxononanoate synthase, encoded by bioF (b0776); Km a pimelyl-[acp] 10 µM; evidence: experimental, PMID 20693992, 29054876
[biotin biosynthesis from 8-amino-7-oxononanoate I]
12. S-adenosyl-L-methionine + 8-amino-7-oxononanoate <=> S-adenosyl-4-methylthio-2-oxobutanoate + 7,8-diaminopelargonate (EC 2.6.1.62; DAPASYN-RXN)
   enzyme: 7,8-diaminopelargonic acid synthase, encoded by bioA (b0774); cofactors: pyridoxal 5'-phosphate; inhibited by adenine (noncompetitive), adenosine (competitive), 8-amino-7-oxononanoate (competitive), S-adenosyl-L-(2 hydroxyl-4-methylthio)butanoate (competitive), S-adenosyl-L-ethionine (noncompetitive), amiclenomycin (irreversible), 8-keto-7-aminoperlagonate (noncompetitive); Km 7,8-diaminopelargonate 1 µM, 8-keto-7-aminoperlagonate 1000 µM, S-adenosyl-L-methionine 300 µM, 8-amino-7-oxononanoate 1.2 µM, 8-amino-7-oxononanoate 2 µM, S-adenosyl-L-methionine 150 µM, S-adenosyl-L-methionine 200 µM; kcat 7,8-diaminopelargonate 0.79 /s, S-adenosyl-L-methionine 0.016 /s, 8-amino-7-oxononanoate 0.013 /s, 8-amino-7-oxononanoate 0.283 /s; evidence: experimental, PMID 374976, 14567709, 14599009, 16042602, 4945185, 1092681, 1092682, 12379100, 14756557. Note: The Km for the alternative substrate 8-keto-7-aminopelargonic acid is 1000-fold higher than the Km for the natural substrate 7-keto-8-aminopelargonic acid [PMID 1092682]. It is not clear whether the S-adenosyl-4-methylthio-2-oxobutanoate by-product is excreted or broken down further to form 5-methylthioadenosine and 2-oxo-3-butenoic acid (as observed by [PMID 1092681]) in vitro.
13. CO2 + 7,8-diaminopelargonate + ATP => 3 H+ + dethiobiotin + phosphate + ADP (EC 6.3.3.3; DETHIOBIOTIN-SYN-RXN)
   enzyme: dethiobiotin synthetase, encoded by bioD (b0778); cofactors: Mg2+; inhibited by ADP (competitive); Km ATP 0.39 µM, 7,8-diaminopelargonate 0.25 µM, ATP 0.17 µM, 7,8-diaminopelargonate 1.3 µM, ATP 5 µM, ATP 0.4 µM, 7,8-diaminopelargonate 0.3 µM; kcat 7,8-diaminopelargonate 0.0621667 /s, 7,8-diaminopelargonate 0.0483333 /s, 7,8-diaminopelargonate 0.036 /s, ATP 0.0291667 /s; evidence: experimental, PMID 374977, 4921568, 7669755, 34597430, 9125495
   enzyme: dethiobiotin synthetase, encoded by bidA (b1593); Km 7,8-diaminopelargonate 0.5 µM, ATP 0.34 µM; kcat 7,8-diaminopelargonate 0.0326667 /s, ATP 0.024 /s; evidence: experimental, PMID 34597430
14. S-adenosyl-L-methionine + S-sulfanyl-[sulfur-acceptor] + dethiobiotin + 2 reduced [2Fe-2S] ferredoxin + H+ => an unsulfurated sulfur acceptor + 9-mercaptodethiobiotin + 5'-deoxyadenosine + L-methionine + 2 oxidized [2Fe-2S] ferredoxin (RXN-17472)
   part of the overall reaction 2 S-adenosyl-L-methionine + S-sulfanyl-[sulfur-acceptor] + dethiobiotin + 2 reduced [2Fe-2S] ferredoxin => an unsulfurated sulfur acceptor + biotin + 2 5'-deoxyadenosine + 2 L-methionine + 2 oxidized [2Fe-2S] ferredoxin
   enzyme: biotin synthase, encoded by bioB (b0775); cofactors: [2Fe-2S] iron-sulfur cluster, [4Fe-4S] iron-sulfur cluster; inhibited by L-methionine, S-adenosyl-L-homocysteine, sinefungin, 5'-deoxyadenosine; Km S-adenosyl-L-methionine 10 µM, dethiobiotin 2 µM; kcat dethiobiotin 0.00385833 /s, dethiobiotin 3.83333e-05 /s, dethiobiotin 0.0007 /s; evidence: experimental, PMID 17014080, 19328201, 1369072, 8142361, 18690713, 20961145, 15610037, 19199517, 11686925. Note: While both 5'-deoxyadenosine and L-methionine inhibit the enzyme moderately, a combination of both in equimolar concentrations cooperatively inhibit biotin synthase. The in vivo concentration of 5'-deoxyadenosine is likely sufficiently low that this inhibition is not physiologically relevant [PMID 20961145].
15. S-adenosyl-L-methionine + 9-mercaptodethiobiotin => biotin + 5'-deoxyadenosine + L-methionine + H+ (RXN-17473)
   part of the overall reaction 2 S-adenosyl-L-methionine + S-sulfanyl-[sulfur-acceptor] + dethiobiotin + 2 reduced [2Fe-2S] ferredoxin => an unsulfurated sulfur acceptor + biotin + 2 5'-deoxyadenosine + 2 L-methionine + 2 oxidized [2Fe-2S] ferredoxin
   enzyme: biotin synthase, encoded by bioB (b0775); cofactors: [2Fe-2S] iron-sulfur cluster, [4Fe-4S] iron-sulfur cluster; inhibited by L-methionine, S-adenosyl-L-homocysteine, sinefungin, 5'-deoxyadenosine; Km S-adenosyl-L-methionine 10 µM, dethiobiotin 2 µM; kcat dethiobiotin 0.00385833 /s, dethiobiotin 3.83333e-05 /s, dethiobiotin 0.0007 /s; evidence: experimental, PMID 17014080, 19328201, 1369072, 8142361, 18690713, 20961145, 15610037, 19199517, 11686925. Note: While both 5'-deoxyadenosine and L-methionine inhibit the enzyme moderately, a combination of both in equimolar concentrations cooperatively inhibit biotin synthase. The in vivo concentration of 5'-deoxyadenosine is likely sufficiently low that this inhibition is not physiologically relevant [PMID 20961145].

Genes (15): bioC, fabG, fabZ, fabI, fabF, fabB, bioH, bioF, bioA, bioD, bidA, bioB, acpP, thiS, fdx
